Organism: Homo sapiens
Source: OmniPath curated transcription factor targets

Targets, with the resources that list them (2):
- DDX25 (DEAD-box helicase 25): KEGG
- TMEM37 (transmembrane protein 37): KEGG

Transcription factor: WNT4 (Wnt family member 4)
